Reaction catalysed:
- glycolate + A = glyoxylate + AH2
Rhea reactions: glycolate + A = glyoxylate + AH2 (RHEA:21264)
Cofactors recorded on its proteins: FAD (4), [4Fe-4S] cluster (2)

Swiss-Prot proteins (6 in 3 organisms):
- Bacillus subtilis (strain 168): glcD (P94535), glcF (P94534)
- Escherichia coli (strain K12): glcD (P0AEP9), glcE (P52073), glcF (P52074)
- Escherichia coli O6:H1 (strain CFT073 / ATCC 700928 / UPEC): glcD (P0AEQ0)

This is EC 1.1.99.14, glycolate dehydrogenase.
Other names: glycolate oxidoreductase; glycolic acid dehydrogenase
Class: Oxidoreductases (EC 1.-.-.-) > Acting on the CH-OH group of donors (EC 1.1.-.-) > With other acceptors (EC 1.1.99.-)
Comments:
- Also acts on (R)-lactate.
- 2,6-dichloroindophenol and phenazine methosulfate can act as acceptors.
